# Deleted entry
EC 3.1.3.30
